MNXR154545: L Alaninylthreonine Ala thr transport via ABC system periplasm

Reaction: L alaninylthreonine (MNXM1092543) [side 1] + H(+) (MNXM1) [side 1] + ADP (MNXM40333) [side 1] + phosphate (MNXM9) [side 1] = L alaninylthreonine (MNXM1092543) [side 2] + ATP (MNXM3) [side 1] + H2O (WATER) [side 1]
Mass and charge balanced. Transport between compartments.
Compounds:
- L alaninylthreonine (MNXM1092543; biggM:alathr)
- H(+) (MNXM1; mnx:PROTON), H, charge 1, SMILES [H+]
- ADP (MNXM40333; chebi:456216), C10H12N5O10P2, charge -3, SMILES NC1=NC=NC2=C1N=CN2[C@@H]1O[C@H](COP(=O)([O-])OP(=O)([O-])[O-])[C@@H](O)[C@H]1O
- phosphate (MNXM9; chebi:43474), HO4P, charge -2, SMILES [H]OP(=O)([O-])[O-]
- ATP (MNXM3; chebi:30616), C10H12N5O13P3, charge -4, SMILES NC1=NC=NC2=C1N=CN2[C@@H]1O[C@H](COP(=O)([O-])OP(=O)([O-])OP(=O)([O-])[O-])[C@@H](O)[C@H]1O
- H2O (WATER; mnx:WATER), H2O, charge 0, SMILES [H]O[H]

The same reaction in each source database:
- BiGG ALATHRabcpp (L Alaninylthreonine Ala thr transport via ABC system periplasm): ADP C10H12N5O10P2 [cytosol] + H+ [cytosol] + Phosphate [cytosol] + L alaninylthreonine [cytosol] = ATP C10H12N5O13P3 [cytosol] + H2O H2O [cytosol] + L alaninylthreonine [periplasm]
